PAX3 (paired box 3)
Homo sapiens, OmniPath curated transcription factor targets

Targets, with the resources that list them (8):
- BCL2L1 (BCL2 like 1): CollecTRI, DoRothEA, ExTRI, RegNetwork, TRED, TRRUST; PMID 10871843
- CXCR4 (C-X-C motif chemokine receptor 4): CollecTRI, DoRothEA, ExTRI, TRRUST; PMID 20068066
- DPYSL2 (dihydropyrimidinase like 2): CollecTRI, DoRothEA, TRRUST; PMID 17229153
- FGFR4 (fibroblast growth factor receptor 4): CollecTRI, GEREDB, SIGNOR; PMID 19100251, 25211658
- MET (MET proto-oncogene, receptor tyrosine kinase): CollecTRI, DoRothEA, ExTRI, GEREDB, RegNetwork, TRED, TRRUST; PMID 20067553, 8633043
- MITF (melanocyte inducing transcription factor): CollecTRI, DoRothEA, ExTRI, FANTOM4, TRRUST; PMID 10480898, 10644012, 10942418, 10982026, 11237412, 11830592, 19026785, 19074888 and 6 more
- SHH (sonic hedgehog signaling molecule): CollecTRI, DoRothEA, TRRUST; PMID 20569257
- TBX2 (T-box transcription factor 2): CollecTRI, ExTRI, SIGNOR; PMID 23020925, 25211658
